Oxidized Watasenia luciferin (cpd02421) in ModelSEED biochemistry

formula C25H19N3O9S2, charge -2, mass 569.0; SMILES O=C(Cc1ccc(OS(=O)(=O)[O-])cc1)Nc1ncc(-c2ccc(OS(=O)(=O)[O-])cc2)nc1Cc1ccccc1; InChIKey OIGFBCOUXJVZJQ-UHFFFAOYSA-L

Synonyms: 4-(6-benzyl-5-{[4-(sulfonatooxy)phenyl]acetamido}pyrazin-2-yl)phenyl sulfate; excited-state Watasenia oxyluciferin; excited-state coelenteramide disulfonate anion; excited-state oxidized Watasenia luciferin; ground-state Watasenia oxyluciferin; ground-state coelenteramide disulfonate; ground-state oxidized Watasenia luciferin; oxidised Watasenia luciferin dianion

KEGG C03888; MetaCyc CPD-20265, OXIDIZED-WATASEMIA-LUCIFERIN; ChEBI 57935

Formed in:
- O2 + Watasenia luciferin <=> CO2 + Oxidized Watasenia luciferin + hn (rxn06579, EC 1.13.12.8)
- coelenterazine disulfonate dioxetanone => CO2 + Oxidized Watasenia luciferin (rxn42388)
- O2 + Watasenia luciferin <=> CO2 + Oxidized Watasenia luciferin + Sulfur-Acceptors (rxn49183)